A KEGG ortholog group

## Reactions catalysed
  Cholesterol + [Reduced NADPH---hemoprotein reductase] + Oxygen <=> Cerebrosterol + [Oxidized NADPH---hemoprotein reductase] + H2O (R07207)

## Pathways
  Primary bile acid biosynthesis (map00120)

## Functional classification
  KEGG Orthology (KO) > Brite Hierarchies > Protein families: metabolism > Cytochrome P450
  Enzymes > 1. Oxidoreductases > 1.14  Acting on paired donors, with incorporation or reduction of molecular oxygen > 1.14.14  With reduced flavin or flavoprotein as one donor, and incorporation of one atom of oxygen into the other donor > 1.14.14.25  this ortholog
  Cytochrome P450 > Cytochrome P450, animal type > CYP46 family

The ortholog described above: cholesterol 24-hydroxylase
KEGG ortholog K07440
Symbol: CYP46A1
EC: 1.14.14.25

## Genes in model organisms
  Homo sapiens (human): CYP46A1
  Mus musculus (house mouse): Cyp46a1
  Rattus norvegicus (rat): Cyp46a1
  Danio rerio (zebrafish): cyp46a1.2, cyp46a1.4, cyp46a1.1, cyp46a1.5, cyp46a1.3

## Cross-references
  GO: 0033781

## References
  Mast N et al. Broad substrate specificity of human cytochrome P450 46A1 which initiates cholesterol degradation in the brain. Biochemistry 42:14284-92 (2003) doi:10.1021/bi035512f
  Lund EG et al. cDNA cloning of cholesterol 24-hydroxylase, a mediator of cholesterol homeostasis in the brain. Proc Natl Acad Sci U S A 96:7238-43 (1999) doi:10.1073/pnas.96.13.7238
